Enzyme: KANSL3
Organism: Homo sapiens
Modification: acetylation
Protein name: KAT8 regulatory NSL complex subunit 3

Substrates and sites (the sources may list a subunit or partner of the modifying enzyme):
H4C14: Lys9 [SIGNOR; PMID 20018852]; Lys17 [SIGNOR; PMID 16227571, 20018852]